References for The Small Polypeptide Toxin, IbsC (IbsC) Family (TC 1.C.134)

Nonin-Lecomte, S., L. Fermon, B. Felden, and M.L. Pinel-Marie. (2021). Bacterial Type I Toxins: Folding and Membrane Interactions. Toxins (Basel) 13:.